GABPA: pathway-derived functional interactions
Reactome functional interaction network. Organism: Homo sapiens.

GABPA acts on [expression control] BAG6, BRCA1, BRD9, CCAR2, CCNK, CHCHD2, COPS2, CTR9, CUL4A, DLK1, DMAP1, E2F4, EFCAB7, EPN1, ETV4, FOXF1, FUBP3, GATA2, GATAD1, GPS2, GTF2H2, GTF2H3, HAMP, HIRA, HLF, IFT20, IGSF1, IL4I1, IMPACT, ING4, ITGB1BP1, KDM5A, MBTPS2, MCRS1, MED10, MED15, MED18, MED23, MED8, MTERF4, NEDD4, NELFE, NGRN, NIF3L1, NIPBL, NKX2-1, NME1, NOP53, NR1H2, NR1H3, OTUD7B, PHIP, POU2F2, PRPF6, QKI, REXO4, RFXANK, RUVBL1, SEC24C, SENP1, SERPINF2, SF3B6, SIRT6, SKAP1, SOX8, SP140, SP2, SPAG8, SRCAP, SSR2, STAT5A, STAT5B, SUPT4H1, TAF12, TAL1, TBX21, THOC5, TRIP13, TRIP4, TWIST2, ZBTB26, ZBTB43, ZBTB45, ZBTB6, ZIM2, ZKSCAN4, ZMPSTE24, ZNF165, ZNF205, ZNF276, ZNF3, ZNF35, ZNF384, ZNF394, ZNF408, ZNF410, ZNF461, ZNF485, ZNF549, ZNF646, ZNF668, ZNF696, ZNF740, ZNF750, ZNF837, ZNF846, ZSCAN12, ZSCAN22, ZSCAN25, ZSCAN9.
GABPA is functionally linked, without direction, to [same complex, same reaction, shared input] PPARGC1A.
GABPA is functionally linked, without direction, to [same complex, shared input] GABPB1, HCFC1, NRF1, PPRC1.